Candidate Homo sapiens genes, from OCR of the figure and alias matching: VEGFA, NCK1, SRC, GRB2, SHB, HRAS, RHOA, ROCK1, CDC42, CAT, RAC1, MAPK3, MAPK1, MAPKAPK2, CTNNB1, PLAU, TCF4, JUN, PTGS2, PLAUR, CREB1, MT-CO1, CCL2

Caption: Pathway analysis map showing VEGF signaling via VEGFR-2 generic cascades. Experimental data are projected onto and visualized on the maps as thermometer-like figures. Upward thermometers are shown in the red color and indicate upregulated phosphorylation levels of the proteins (key of the map: ).
Paper: Significance of Targeting VEGFR-2 and Cyclin D1 in Luminal-A Breast Cancer. Ashraf N. Abdalla, et al. Molecules. 2020 Oct;25(20):4606. PMC7594023, F1
Pathway figure: Pathway analysis map showing VEGF signaling via VEGFR-2 generic cascades
